Organism: Homo sapiens
Source: PhosphoSitePlus kinase-substrate dataset
Notation: residue and position, then seven residues on each side, with modifiable residues in lower case

Substrates (3):
- MYL12A (myosin light chain 12A): S19 KRPQRAtsNVFAMFD (in vivo); T18 KKRPQRAtsNVFAMF (in vivo)
- MEF2C (myocyte enhancer factor 2C): T80 NEPHESRtNsDIVEt (in vitro)
- TNNI3 (troponin I3, cardiac type): S24 APIRRRssNyRAyAt in Troponin-I_N (in vitro)

Kinase: MYLK3 (myosin light chain kinase 3)
